A drug

Properties:
* Formula: C23H24N4O4
* Exact mass: 420.1798
* Mol weight: 420.46

Efficacy:
* Lung disease therapeutic agent, Cathepsin C inhibitor

Targets:
* CTSC (DPP1)

Pathways of the targets:
* Lysosome biogenesis (hsa04142)
* Apoptosis (hsa04210)

Metabolism:
* Enzyme: CYP3A4; CYP2C8, CYP2D6

Class:
* Metabolizing enzyme substrate
* DG02918  CYP2C8 substrate
* DG01644  CYP2D6 substrate
* DG01633  CYP3A/CYP3A4 substrate
* DG02913  CYP3A4 substrate

The drug described above: Brensocatib (USAN/INN)
KEGG drug D12120

Classification:
* Drug groups > Metabolizing enzyme substrate > DG02918  CYP2C8 substrate > DG03287  Brensocatib
* Drug groups > Metabolizing enzyme substrate > DG01644  CYP2D6 substrate > DG03287  Brensocatib
* Drug groups > Metabolizing enzyme substrate > DG01633  CYP3A/CYP3A4 substrate > DG02913  CYP3A4 substrate > DG03287  Brensocatib
* Target-based classification of drugs > Peptidases and inhibitors > Cysteine peptidases > Papain family > CTSC (DPP1)
* Drug metabolizing enzymes and transporters [br08309.html] > Drug metabolizing enzymes

Comment:
* Treatment of non-cystic fibrosis bronchiectasis
* Chemical structure group: DG03287
* Product (DG03287): D12746<US>

Cross-references:
* CAS: 1802148-05-5
* PubChem: 497620533
